L-cystine-bis-glycine + 2 H2O = L-cystine + 2 glycine
Rhea reaction RHEA:60520

Participants:
- L-cystine-bis-glycine [L-Cys-Gly disulfide dizwitterion]: CHEBI:143812; formula C10H18N4O6S2, charge 0; SMILES [NH3+][C@@H](CSSC[C@H]([NH3+])C(=O)NCC(=O)[O-])C(=O)NCC(=O)[O-]
- 2 x H2O [water]: CHEBI:15377; formula H2O, charge 0; SMILES O
- L-cystine [L-cystine zwitterion]: CHEBI:35491; formula C6H12N2O4S2, charge 0; SMILES [NH3+][C@@H](CSSC[C@H]([NH3+])C(=O)[O-])C(=O)[O-]
- 2 x glycine [glycine zwitterion]: CHEBI:57305; formula C2H5NO2, charge 0; SMILES [NH3+]CC(=O)[O-]
Reaction SMILES (left to right): [NH3+][C@@H](CSSC[C@H]([NH3+])C(=O)NCC(=O)[O-])C(=O)NCC(=O)[O-].[H]O[H].[H]O[H]>>[NH3+][C@@H](CSSC[C@H]([NH3+])C(=O)[O-])C(=O)[O-].[NH3+]CC(=O)[O-].[NH3+]CC(=O)[O-]
Status: approved, chemically balanced.

Enzymes curated in Swiss-Prot (10 proteins, 7 organisms):
- Homo sapiens (Human): DPEP1, Dipeptidase 1 (P16444; experimental; PMID:32325220); DPEP2, Dipeptidase 2 (Q9H4A9; experimental; PMID:32325220)
- Mus musculus (Mouse): Dpep1, Dipeptidase 1 (P31428; experimental; PMID:12738806); Dpep2, Dipeptidase 2 (Q8C255; by similarity)
- Bos taurus (Bovine): DPEP1, Dipeptidase 1 (Q3SZM7; by similarity)
- Oryctolagus cuniculus (Rabbit): DPEP1, Dipeptidase 1 (P31429; by similarity)
- Ovis aries (Sheep): DPEP1, Dipeptidase 1 (P43477; by similarity)
- Rattus norvegicus (Rat): Dpep1, Dipeptidase 1 (P31430; by similarity); Dpep2, Dipeptidase 2 (Q5M872; by similarity)
- Sus scrofa (Pig): DPEP1, Dipeptidase 1 (P22412; by similarity)

Literature: PMID:9560193, PMID:12738806, PMID:6122685
